Components of oligomeric golgi complex
Organism: Homo sapiens
Source: HGNC, mainclass

Members (8):
COG1, COG2, COG3, COG4, COG5, COG6, COG7, COG8